References for The Bacterial/Archaeal Nanocompartment Encapsulin Shell Protein4 (BANC-SP4) Family (TC 1.S.9)
============================================================

McHugh, C.A., J. Fontana, D. Nemecek, N. Cheng, A.A. Aksyuk, J.B. Heymann, D.C. Winkler, A.S. Lam, J.S. Wall, A.C. Steven, and E. Hoiczyk. (2014). A virus capsid-like nanocompartment that stores iron and protects bacteria from oxidative stress. EMBO. J. 33: 1896-1911.
Sigmund, F., S. Pettinger, M. Kube, F. Schneider, M. Schifferer, S. Schneider, M.V. Efremova, J. Pujol-Martí, M. Aichler, A. Walch, T. Misgeld, H. Dietz, and G.G. Westmeyer. (2019). Iron-Sequestering Nanocompartments as Multiplexed Electron Microscopy Gene Reporters. ACS Nano 13: 8114-8123.